Pathway figure: NETs-driven inflammatory cell death pathways after ICH
Paper: Unveiling the inflammatory messengers after intracerebral hemorrhage: the crosstalk between peripheral NETs and microglia. Shanshan Zhang, et al. Front Immunol. 2025;16(NA). PMC12483875, F6
Automatic matches of the figure's words to Homo sapiens gene names (unchecked): MPO, HMGB1, TLR4, CGAS, NLRP3, GSDMD, TF, LTF, SLC7A11, FPR2, BAX, GPX4, AQP4

Caption: NETs-driven inflammatory cell death pathways after ICH. NETs play multiple roles in regulating neuronal cell death after ICH. By activating the NLRP3 inflammasome and various signaling pathways, NETs can induce pyroptosis, ferroptosis, and apoptosis, thereby exacerbating secondary brain injury
